Organism: Arabidopsis thaliana
Assembly: Heterotetramer

Components:
- jasmonates (CHEBI:24937), 1 copy
- zinc(2+) (CHEBI:29105), 3 copies
- COI1 (Coronatine-insensitive protein 1, UniProt O04197), 1 copy
- ASK6 (SKP1-like protein 6, UniProt Q1PEF6), 1 copy
- CUL1 (Cullin-1, UniProt Q94AH6), 1 copy
- RBX1B (RING-box protein 1b, UniProt Q9M2B0), 1 copy

EC: 2.3.2.27
Evidence: biological system reconstruction evidence based on inference from background scientific knowledge used in manual assertion (ECO:0005547)
References: PMID 21554755, PMID 20927106

Complex: SCF(COI1) ubiquitin ligase complex, variant CUL1-RBX1B-ASK6
Complex Portal accession: CPX-1454
Also called: Cullin-Really Interesting New Gene E3 Ligase 1; Cullin-RING E3 ubiquitin ligase 1; SCF-COI1 ubiquitin-ligase complex; CRL1 complex; Cullin-RING Ligase 1 complex; Cullin-RING ubiquitin Ligase 1 complex

SCF(COI1) is a member of the SCF (Skp1-Cullin-F-box) E3 ubiquitin ligase family, which catalyse the last step of ubiquitination cascade, promoting transfer of ubiquitin from an E2 enzyme to form a covalent bond with a substrate lysine. It perceives jasmonate signal and degrades Jasmonate ZIM Domain (JAZ) proteins, which repress the transcription factor MYC2 (Q39204) that binds to cis-acting elements of jasmonate response genes.

Properties: CUL1 is rigid and elongated and functions as a scaffold in the complex. ASK6 binds to the N-terminal Cullin repeat region 1 of CUL1 (CR1) and acts as an adapter recruiting the F-box protein COI1 which binds jasmonate and the substrate JAZ proteins. RBX1B binds to the C-terminal cullin-homology domain of CUL1 (CH) and recruits the E2 enzyme. N-terminal tri-helical F-box motif of COI1 binds to ASK6 via its C-terminal horseshoe-shaped solenoid domain formed by 18 tandem leucine-rich repeats (LRR). The top surface of the COI1 LRR domain has three long intra-repeat loops (loop-2, loop-12 and loop-14) that are involved in hormone and polypeptide substrate binding. The short Glu200-Val220 sequence of JAZ family protein TIFY10A (Q9LMA8) functions as the JAZ1 degron. Inositol pentakisphosphate functions as a cofactor of COI1 and potentiates jasmonate perception by the complex.

Gene Ontology: SCF ubiquitin ligase complex (GO:0019005); jasmonic acid mediated signaling pathway (GO:0009867); response to jasmonic acid (GO:0009753)